Organism: Rickettsia bellii (strain OSU 85-389)

Sub-pathway: heme O from protoheme
Step 1 of 1: Protoheme IX farnesyltransferase, gene ctaB (A1I_02720), UniProt A8GVN8, EC 2.5.1.141
  heme b + (2E,6E)-farnesyl diphosphate + H2O = Fe(II)-heme o + diphosphate [RHEA:28070]
  Location: Cell inner membrane; Multi-pass membrane protein
  Function: Converts heme B (protoheme IX) to heme O by substitution of the vinyl group on carbon 2 of heme B porphyrin ring with a hydroxyethyl farnesyl side group.
  Evidence for the pathway: by sequence model

Pathway: heme O biosynthesis (porphyrin-containing compound metabolism) in Rickettsia bellii (strain OSU 85-389).
